Organism: Xenorhabdus nematophila (strain ATCC 19061 / DSM 3370 / CCUG 14189 / LMG 1036 / NCIMB 9965 / AN6)

Member: Thymidylate synthase, gene thyA (XNC1_4048), UniProt Q6REU8, EC 2.1.1.45
  dUMP + (6R)-5,10-methylene-5,6,7,8-tetrahydrofolate = 7,8-dihydrofolate + dTMP [RHEA:12104]
  Location: Cytoplasm
  Evidence for the pathway: by sequence model

Pathway: dTTP biosynthesis (pyrimidine metabolism) in Xenorhabdus nematophila (strain ATCC 19061 / DSM 3370 / CCUG 14189 / LMG 1036 / NCIMB 9965 / AN6).
